Organism: Homo sapiens

Regulation collected from pathway and interaction resources:
Signalling regulators without a cited paper, each activates [this gene product]: AKT1 [Wang]
MYC (Myc proto-oncogene protein) induces transcription of [this gene product] [DoRothEA-A, HTRI, HTRIdb, RegNetwork, TRED, DoRothEA confidence A; PMID 12747840]

Intercellular roles and location: intracellular

Target: ARFGAP2
Identifier: Q8N6H7
Protein name: ADP-ribosylation factor GTPase-activating protein 2